GCLM: innate immunity interactions
Curated in InnateDB. Organism: Homo sapiens.

- JUN interacts with GCLM (physical association; GCLM dna). chromatin immunoprecipitation assays, hepatocyte, hepatoma cell line, PMID 19666106
- NFE2L2 interacts with GCLM (physical association; GCLM dna). unspecified method, PMID 10559251; unspecified method, PMID 17609210; chromatin immunoprecipitation assays, hepatocyte, hepatoma cell line, PMID 19666106